Pathway: L-homocysteine biosynthesis
Organism: Streptomyces atroolivaceus

Class: Amino-acid biosynthesis

Sub-pathway: L-homocysteine from S-adenosyl-L-homocysteine
Step 1 of 1: Adenosylhomocysteinase, gene ahcY, UniProt Q8GGL7, EC 3.13.2.1
  S-adenosyl-L-homocysteine + H2O = L-homocysteine + adenosine [RHEA:21708]
  Cofactors: NAD(+)
  Location: Cytoplasm
  Function: May play a key role in the regulation of the intracellular concentration of adenosylhomocysteine.
  Evidence for the pathway: by sequence model
